Organism: Homo sapiens
Source: UniProt family, family

Members (11):
- COL11A1, COL11A2, COL1A1, COL1A2, COL24A1, COL27A1, COL2A1, COL3A1, COL5A1, COL5A2, COL5A3

Category: Fibrillar collagen